# RNF185
Type: protein
Organism: Homo sapiens
Identifier: Q96GF1
Protein name: E3 ubiquitin-protein ligase RNF185

Curated causal relations that act on it:
1. Ub:E2 (complex: E2 conjugating enzyme, Ubiquitin) up-regulates the activity of RNF185 by ubiquitination.
  Evidence (PMID 34199813; Homo sapiens): The ubiquitination process is mediated sequentially by three classes of enzymes consisting of a Ub-activating enzyme E1, a Ub-conjugating enzyme E2, and a Ub ligase E3. Ub is first activated by E1 in an adenosine 5′-triphosphate (ATP)-dependent manner t